Alteplase Action Pathway
Source: PathBank, through Pathway Commons. Organism: Homo sapiens.
These relations were computed from reaction records, so a cited paper may support only one of the underlying steps.

Network:
- Each of F13A1, F13B changes the state of FGA, FGB, FGG.
- vitamin K epoxide is consumed under control of GGCX; VKORC1 [PMID 23928358, 29581108].
- vitamin K epoxide is used to produce phylloquinone.
- Each of GGCX, VKORC1 controls production of phylloquinone.
- Found in complexes with one another: FGA, FGB, FGG [PMID 19296670].
- Found in complexes with one another: F13A1, F13B [PMID 12524220, 14681455, 27363989].
- Found in complexes with one another: F3, F7 [PMID 7662667, 12787023].
- Found in complexes with one another: F8, F9.

Genes (11): F13A1, F13B, F3, F7, F8, F9, FGA, FGB, FGG, GGCX, VKORC1
Small molecules (2): phylloquinone; vitamin K epoxide